(1-(2-morpholin-4-yl-ethyl)-1H-indol-3-yl)-(2,2,3,3-tetramethylcyclopropyl)methanone
Homo sapiens, Comparative Toxicogenomics Database, MeSH C527637

Interactions in context:
- (1-(2-morpholin-4-yl-ethyl)-1H-indol-3-yl)-(2,2,3,3-tetramethylcyclopropyl)methanone inhibits the reaction [3-(2-hydroxy-4-(1,1-dimethylheptyl)phenyl)-4-(3-hydroxypropyl)cyclohexanol binds to and results in increased activity of CNR1 protein] (PMID 27429655)
- (1-(2-morpholin-4-yl-ethyl)-1H-indol-3-yl)-(2,2,3,3-tetramethylcyclopropyl)methanone inhibits the reaction [[3-(2-hydroxy-4-(1,1-dimethylheptyl)phenyl)-4-(3-hydroxypropyl)cyclohexanol binds to and results in increased activity of CNR1 protein] inhibits the reaction [Colforsin results in increased chemical synthesis of Cyclic AMP]] (PMID 27429655)
- (1-(2-morpholin-4-yl-ethyl)-1H-indol-3-yl)-(2,2,3,3-tetramethylcyclopropyl)methanone inhibits the reaction [3-(2-hydroxy-4-(1,1-dimethylheptyl)phenyl)-4-(3-hydroxypropyl)cyclohexanol binds to and results in increased activity of CNR2 protein] (PMID 27429655)
- (1-(2-morpholin-4-yl-ethyl)-1H-indol-3-yl)-(2,2,3,3-tetramethylcyclopropyl)methanone inhibits the reaction [[3-(2-hydroxy-4-(1,1-dimethylheptyl)phenyl)-4-(3-hydroxypropyl)cyclohexanol binds to and results in increased activity of CNR2 protein] inhibits the reaction [Colforsin results in increased chemical synthesis of Cyclic AMP]] (PMID 27429655)
- (1-(2-morpholin-4-yl-ethyl)-1H-indol-3-yl)-(2,2,3,3-tetramethylcyclopropyl)methanone inhibits the reaction [lysophosphatidylinositol binds to and results in increased activity of GPR55 protein] (PMID 27429655)

Effects on cell and tissue processes:
- (1-(2-morpholin-4-yl-ethyl)-1H-indol-3-yl)-(2,2,3,3-tetramethylcyclopropyl)methanone results in decreased cellular metabolic process, in Hep G2 Cells (PMID 34453555)
- (1-(2-morpholin-4-yl-ethyl)-1H-indol-3-yl)-(2,2,3,3-tetramethylcyclopropyl)methanone inhibits the reaction [[lysophosphatidylinositol binds to and results in increased activity of GPR55 protein] which results in increased desensitization of G protein-coupled receptor signaling pathway by arrestin], in CHO Cells (PMID 27429655)
